tRNA Charging in Levilactobacillus brevis
Subsystem of Ankrah2021 - Genome scale metabolic model of Drosophila gut microbe Lactobacillus brevis (BioModels MODEL2002040005), a genome-scale metabolic model of Levilactobacillus brevis. It holds 18 reactions and 20 genes.

1. Methionyl-tRNA synthetase, EC 6.1.1.10
   ATP + L-Methionine + tRNA(Met) -> AMP + H+ + L-Methionyl-tRNA (Met) + Diphosphate  (cytoplasm)
   Genes: LbDm2_2304

2. Lysyl-tRNA synthetase, EC 6.1.1.6
   ATP + L-Lysine + tRNA(Lys) -> AMP + H+ + L-Lysine-tRNA (Lys) + Diphosphate  (cytoplasm)
   Genes: LbDm2_1244

3. Arginyl-tRNA synthetase, EC 6.1.1.19
   L-Arginine + ATP + tRNA(Arg) -> AMP + L-Arginyl-tRNA(Arg) + H+ + Diphosphate  (cytoplasm)
   Genes: LbDm2_2635

4. Asparaginyl-tRNA synthetase, EC 6.1.1.22
   L-Asparagine + ATP + tRNA(Asn) -> AMP + L-Asparaginyl-tRNA(Asn) + H+ + Diphosphate  (cytoplasm)
   Genes: LbDm2_1568 or LbDm2_1568

5. Alanyl-tRNA synthetase, EC 6.1.1.7
   L-Alanine + ATP + tRNA(Ala) -> L-Alanyl-tRNA(Ala) + AMP + Diphosphate  (cytoplasm)
   Genes: LbDm2_0703

6. Aspartyl-tRNA synthetase, EC 6.1.1.12
   L-Aspartate + ATP + tRNA(Asp) -> AMP + L-Aspartyl-tRNA(Asp) + Diphosphate  (cytoplasm)
   Genes: LbDm2_0076

7. Cysteinyl-tRNA synthetase, EC 6.1.1.16
   ATP + L-Cysteine + tRNA(Cys) -> AMP + L-Cysteinyl-tRNA(Cys) + Diphosphate  (cytoplasm)
   Genes: LbDm2_0476

8. Glycyl-tRNA synthetase, EC 6.1.1.14
   ATP + Glycine + tRNA(Gly) -> AMP + Glycyl-tRNA(Gly) + Diphosphate  (cytoplasm)
   Genes: LbDm2_0094 and LbDm2_0093

9. Histidyl-tRNA synthetase, EC 6.1.1.21
   ATP + L-Histidine + tRNA(His) -> AMP + L-Histidyl-tRNA(His) + Diphosphate  (cytoplasm)
   Genes: LbDm2_0075 or LbDm2_0075

10. Isoleucyl-tRNA synthetase, EC 6.1.1.5
   ATP + L-Isoleucine + tRNA(Ile) -> AMP + L-Isoleucyl-tRNA(Ile) + Diphosphate  (cytoplasm)
   Genes: LbDm2_2584

11. Leucyl-tRNA synthetase, EC 6.1.1.4
   ATP + L-Leucine + tRNA(Leu) -> AMP + L-Leucyl-tRNA(Leu) + Diphosphate  (cytoplasm)
   Genes: LbDm2_0428

12. Phenylalanyl-tRNA synthetase, EC 6.1.1.20
   ATP + L-Phenylalanine + tRNA(Phe) -> AMP + L-Phenylalanyl-tRNA(Phe) + Diphosphate  (cytoplasm)
   Genes: LbDm2_0374 and LbDm2_0373

13. Prolyl-tRNA synthetase, EC 6.1.1.15
   ATP + L-Proline + tRNA(Pro) -> AMP + Diphosphate + L-Prolyl-tRNA(Pro)  (cytoplasm)
   Genes: LbDm2_0040

14. Seryl-tRNA synthetase, EC 6.1.1.11
   ATP + L-Serine + tRNA(Ser) -> AMP + Diphosphate + L-Seryl-tRNA(Ser)  (cytoplasm)
   Genes: LbDm2_2733 or LbDm2_2733

15. Threonyl-tRNA synthetase, EC 6.1.1.3
   ATP + L-Threonine + tRNA(Thr) -> AMP + Diphosphate + L-Threonyl-tRNA(Thr)  (cytoplasm)
   Genes: LbDm2_0401

16. Tryptophanyl-tRNA synthetase, EC 6.1.1.2
   ATP + tRNA(Trp) + L-Tryptophan -> AMP + Diphosphate + L-Tryptophanyl-tRNA(Trp)  (cytoplasm)
   Genes: LbDm2_2297

17. Tyrosyl-tRNA synthetase, EC 6.1.1.1
   ATP + tRNA(Tyr) + L-Tyrosine -> AMP + Diphosphate + L-Tyrosyl-tRNA(Tyr)  (cytoplasm)
   Genes: LbDm2_0897

18. Valyl-tRNA synthetase, EC 6.1.1.9
   ATP + tRNA(Val) + L-Valine -> AMP + Diphosphate + L-Valyl-tRNA(Val)  (cytoplasm)
   Genes: LbDm2_0673